A KEGG ortholog group

The ortholog described above: metalloreductase STEAP4
KEGG ortholog K19876
Symbol: STEAP4
EC: 1.16.1.-

## Genes in model organisms
- Homo sapiens (human): STEAP4
- Mus musculus (house mouse): Steap4
- Rattus norvegicus (rat): Steap4
